BTF3 (Homo sapiens): relations recorded in Comparative Toxicogenomics Database
Pathway Commons computed the links between genes from records about chemicals. Many just mean that two genes share a chemical or a treatment in the cited papers.

BTF3 has its expression controlled by FGF2 [PMID 37664457].
BTF3 has its state changed by AQP7 [PMID 11972053, 32406909]; AQP9 [PMID 11972053, 19341753, 32406909]; AS3MT [PMID 28537708, 32406909]; CTSL [PMID 23968587, 32406909]; GSTO1 [PMID 16930657, 32406909]; OGA; PNP [PMID 12928150, 19248796, 32406909]; SLCO1B1 [PMID 16479312, 32406909].
BTF3 is affected by (-)-epigallocatechin 3-gallate [PMID 22079256]; 2-naphthylamine [PMID 18247414]; Arsenic Trioxide [PMID 20458559]; Bisphenol B [PMID 34186270]; FR900359 [PMID 37730182]; Lactic Acid [PMID 30851411]; N(alpha)-methyl-L-tryptophan [PMID 31054353]; N-methyl-4-phenylpyridinium [PMID 24806433]; Nicotine [PMID 18247414]; all-trans-retinoic acid [PMID 15498508, 33167477]; antimonite [PMID 32076005]; aristolochic acid A [PMID 33212167]; arsenite(3-) [PMID 32076005, 32406909]; benzo[a]pyrene [PMID 18247414]; bisphenol A [PMID 37567409]; cadmium atom [PMID 23369406]; caffeine [PMID 35688186]; chloropicrin [PMID 26352163]; diallyl trisulfide [PMID 16344271]; doxorubicin [PMID 29803840]; enzyme inhibitor [PMID 23301498]; geraniol [PMID 27683099]; ivermectin [PMID 32959892]; ozone [PMID 35430440]; potassium chromate [PMID 22079256].
BTF3 is affected by quinoline [PMID 18645022]; ribonucleotide; sodium arsenite [PMID 30528433]; sunitinib [PMID 31533062]; tamibarotene [PMID 15498508]; tamoxifen [PMID 14699072]; tert-butyl hydroperoxide [PMID 15336504]; uranium atom [PMID 15672453].
BTF3 is in a complex with G3BP1.